Category: Crohn's disease of the ileum
Organism: Homo sapiens
Source: DisGeNet, disease

Members (44):
1. ADIPOQ, ATG16L1, BACH2, CCL2, CCNY, CIBAR2, CRP, DENND1B, DNMT3A, ERAP2, FN1, FPR2, FUT2, GPBAR1, HLA-DRB1, IFNG, IGF1, IL10, IL12B, IL23R, IL2RA, IL6, IRGM, LEP, MST1, MTHFR, NCF4, NKX2-3, NLRP3, NOD2, NR1H4, PHOX2B, PPARA, PPARG, PTPN2, SLC11A1, SMAD3, TAGAP, TCF7, TLR4, TLR9, TNF, TYK2, VTN